Enzyme: EPHA2 (EPH receptor A2)
Organism: Homo sapiens
Source: iPTMnet

Substrates (phosphorylation sites) (2):
- CLDN4 (claudin 4): Y208 (neXtProt); Y208 (UniProt); PMID 16236711
- EPHA2 (EPH receptor A2): S570 (HPRD); S897 (HPRD); S899 (HPRD); S901 (HPRD); T898 (HPRD); Y588 (SIGNOR); Y594 (SIGNOR); Y735 (SIGNOR); Y772 (SIGNOR); PMID 17192257, 18669648, 18691976, 18578522, 19415658, 19651622, 20058876, 20068231, 18387945
